EC 1.97.1.12: photosystem I (BRENDA) (part 1 of 2)
Reaction: reduced plastocyanin + oxidized ferredoxin + hnu = oxidized plastocyanin + reduced ferredoxin
Class: Oxidoreductases > Other oxidoreductases > Sole sub-subclass for oxidoreductases that do not belong in the other subclasses
Synonyms: photosystem I P700 chlorophyll a apoprotein A2, PS I, PS-I, PS-I complex, PsaB, PsaF, PSI, PSI core complex
MetaCyc pathways: cyclic electron flow; photosynthesis light reactions
BRENDA pathways: photosynthesis

Ben-Shem, A.; Nelson, N.; Frolow, F. Crystallization and initial X-ray diffraction studies of higher plant photosystem I (2003), Acta Crystallogr. Sect. D, 59, 1824-1827.
Organisms: Pisum sativum
Protein: var. Alaska
Localisation: chloroplast; thylakoid
Source tissue: leaf
Crystal structure: sitting-drop variant of the vapour-diffusion technique at 4°C, crystals diffract to 4 A resolution using synchrotron radiation and belong to the monoclinic crystal system, space group P21, with unit-cell parameters a = 181.90, b = 190.24, c = 219.66 A, beta = 90.484

Chitnis, P.R. Photosystem I: function and physiology (2001), Annu. Rev. Plant Physiol. Plant Mol. Biol., 52, 593-626.
Organisms: Arabidopsis thaliana, Chlamydomonas reinhardtii, Synechocystis sp.
Natural substrates and products: reduced plastocyanin + oxidized ferredoxin + hv -> oxidized plastocyanin + reduced ferredoxin [Chlamydomonas reinhardtii, Arabidopsis thaliana, Synechocystis sp.]
Substrates and products: reduced plastocyanin + oxidized ferredoxin + hv -> oxidized plastocyanin + reduced ferredoxin (the light-harvesting complexes and internal antenna of photosystem I absorb photons and transfer the excitation energy to P700, the primary electron donor. The subsequent charge separation and electron transport leads to the reduction of ferredoxin) [Chlamydomonas reinhardtii, Arabidopsis thaliana, Synechocystis sp.]
Cofactors: beta-carotene [Chlamydomonas reinhardtii, Arabidopsis thaliana]; beta-carotene (cyanobacterial PSI complexes contain 22 molecules of beta-carotene, 17 of which are in all-trans configuration) [Synechocystis sp.]; chlorophyll a (most abundant cofactor in PSI, role of these molecules in light absorption, charge separation, electron transfer, and biogenesis) [Chlamydomonas reinhardtii, Arabidopsis thaliana, Synechocystis sp.]; chlorophyll a' (one member of the P700 special pair is a chlorophyll a' molecule) [Chlamydomonas reinhardtii, Arabidopsis thaliana, Synechocystis sp.]; iron-sulfur centre (a PSI complex contains 12 iron atoms that constitute 3 [4Fe-4S] clusters) [Chlamydomonas reinhardtii, Arabidopsis thaliana, Synechocystis sp.]; Lipid (four lipid molecules can be assigned in the high-resolution structure of PSI. Three of these molecules are phosphatidylglycerol and one is monogalactosyldiacylglycerol. These molecules are embedded in the PSI complex, with the acyl chains anchored among transmembrane helices. The phosphodiester group of one of the phospholipids coordinates an antenna chlorophyll molecule) [Chlamydomonas reinhardtii, Arabidopsis thaliana, Synechocystis sp.]; phylloquinone (the PSI complex of cyanobacteria and chloroplasts contains two phylloquinone molecules, which function in the electron transfer as the redox center A1) [Chlamydomonas reinhardtii, Arabidopsis thaliana, Synechocystis sp.]
Subunits: a cyanobacterial PSI monomer consists of 1112 protein subunits [Synechocystis sp.]; plant and algal PSI complexes contain 14-15 protein subunits. Of these, only PsaA, PsaB, and PsaC bind the cofactors of the electron transfer system. PsaA and PsaB form the core complex around which other subunits are organized. The PsaC, PsaD, PsaH, and PsaE proteins form the stromal peripheral domain that contains the terminal electron donors and the ferredoxin-docking site. PsaN of plant and algal PSI is a lumenal peripheral protein. PsaN and the large lumenal domain of PsaF form the plastocyanin docking site of plant and algal PSI. The remaining proteins of PSI are integral membrane proteins with 13 transmembrane helices. The function of the PSI proteins [Chlamydomonas reinhardtii, Arabidopsis thaliana]
Names used: PSI [Chlamydomonas reinhardtii, Arabidopsis thaliana, Synechocystis sp.]

van Thor, J.J.; Geerlings, T.H.; Matthijs, H.C.; Hellingwerf, K.J. Kinetic evidence for the PsaE-dependent transient ternary complex photosystem I/ferredoxin/ferredoxin:NADP+ reductase in a cyanobacterium (1999), Biochemistry, 38, 12735-12746.
Organisms: Synechocystis sp.
Natural substrates and products: reduced plastocyanin + oxidized ferredoxin + hv -> oxidized plastocyanin + reduced ferredoxin
Substrates and products: reduced plastocyanin + oxidized ferredoxin + hv -> oxidized plastocyanin + reduced ferredoxin (recombinant plastocyanin is the superior electron donor to photosystem I. Detailed analysis of PSI-mediated linear electron transfer from reduced plastocyanin to NADP+, in thylakoid membranes of wild type and a psaE mutant of Synechocystis PCC 6803)
KM: 0.007 mM for reduced plastocyanin (pH and temperature not specified in the publication)
Localisation: thylakoid membrane

Lakshmi, K.V.; Jung, Y.S.; Golbeck, J.H.; Brudvig, G.W. Location of the iron-sulfur clusters FA and FB in photosystem I: an electron paramagnetic resonance study of spin relaxation enhancement of P700+ (1999), Biochemistry, 38, 13210-13215.
Organisms: Synechococcus sp.
Natural substrates and products: reduced plastocyanin + oxidized ferredoxin + hv -> oxidized plastocyanin + reduced ferredoxin
Substrates and products: reduced plastocyanin + oxidized ferredoxin + hv -> oxidized plastocyanin + reduced ferredoxin (photosystem I (PS I) mediates electron-transfer from plastocyanin to ferredoxin via a photochemically active chlorophyll dimer (P700), a monomeric chlorophyll electron acceptor (A0), a phylloquinone (A1), and three [4Fe-4S] clusters (FX/A/B))
Cofactors: Chlorophyll (photosystem I (PS I) mediates electron-transfer from plastocyanin to ferredoxin via a photochemically active chlorophyll dimer (P700), a monomeric chlorophyll electron acceptor (A0), a phylloquinone (A1), and three [4Fe-4S] clusters (FX/A/B)); phylloquinone (photosystem I (PS I) mediates electron-transfer from plastocyanin to ferredoxin via a photochemically active chlorophyll dimer (P700), a monomeric chlorophyll electron acceptor (A0), a phylloquinone (A1), and three [4Fe-4S] clusters (FX/A/B)); [4Fe-4S] center (photosystem I (PS I) mediates electron-transfer from plastocyanin to ferredoxin via a photochemically active chlorophyll dimer (P700), a monomeric chlorophyll electron acceptor (A0), a phylloquinone (A1), and three [4Fe-4S] clusters (FX/A/B). Iron-sulfur cluster FA is in closer proximity to P700 than the FB cluster)
Names used: PS I

Lushy, A.; Verchovsky, L.; Nechushtai, R. The stable assembly of newly synthesized PsaE into the photosystem I complex occurring via the exchange mechanism is facilitated by electrostatic interactions (2002), Biochemistry, 41, 11192-11199.
Organisms: Mastigocladus laminosus
Natural substrates and products: reduced plastocyanin + oxidized ferredoxin + hv -> oxidized plastocyanin + reduced ferredoxin
Substrates and products: reduced plastocyanin + oxidized ferredoxin + hv -> oxidized plastocyanin + reduced ferredoxin (subunit PsaE (a peripheral subunit of the PSI complex) is involved in the docking of ferredoxin/flavodoxin to the PSI complex and also participates in the cyclic electron transfer around phosphosystem I)
Subunits: PsaE (a peripheral subunit of the PSI complex) is involved in the docking of ferredoxin/flavodoxin to the PSI complex and also participates in the cyclic electron transfer around phosphosystem I. The interactions formed between different subunits of the complex may be hydrophobic or electrostatic in nature
Cloning: the psaE gene is cloned and overexpressed in Escherichia coli. PsaE (a peripheral subunit of the PSI complex) is involved in the docking of ferredoxin/flavodoxin to the PSI complex and also participates in the cyclic electron transfer around phosphosystem I
Purification: PsaE protein is purified to homogeneity by affinity chromatography. Subunit PsaE (a peripheral subunit of the PSI complex)is involved in the docking of ferredoxin/flavodoxin to the PSI complex and also participates in the cyclic electron transfer around phosphosystem I

Böttcher, B.; Gräber, P.; Boekema, E.J. The structure of photosystem I from the thermophilic cyanobacterium Synechococcus sp. determined by electron microscopy of two-dimensional crystals (1992), Biochim. Biophys. Acta, 1100, 125-136.
Organisms: Synechococcus sp.

Jansson, H.; Hansson, O. Competitive inhibition of electron donation to photosystem 1 by metal-substituted plastocyanin (2008), Biochim. Biophys. Acta, 1777, 1116-1121.
Organisms: Spinacia oleracea
Natural substrates and products: reduced plastocyanin + oxidized ferredoxin + hv -> oxidized plastocyanin + reduced ferredoxin
Inhibitors (-): Ag(I)-substituted plastocyanin (competitive inhibitor of the reaction with normal Cu-containg plastocyanin); Zn(II)-substituted plastocyanin (competitive inhibitor of the reaction with normal Cu-containg plastocyanin)
Ki: 0.03 mM for Ag(I)-substituted plastocyanin (pH and temperature not specified in the publication); 0.41 mM for Zn(II)-substituted plastocyanin (pH and temperature not specified in the publication)

Kubota, H.; Sakurai, I.; Katayama, K.; Mizusawa, N.; Ohashi, S.; Kobayashi, M.; Zhang, P.; Aro, E.M.; Wada, H. Purification and characterization of photosystem I complex from Synechocystis sp. PCC 6803 by expressing histidine-tagged subunits (2010), Biochim. Biophys. Acta, 1797, 98-105.
Organisms: Synechocystis sp.
Localisation: thylakoid

Fromme, P.; Bottin, H.; Krauss, N.; Setif, P. Crystallization and electron paramagnetic resonance characterization of the complex of photosystem I with its natural electron acceptor ferredoxin (2002), Biophys. J., 83, 1760-1773.
Organisms: Synechococcus elongatus
Cofactors: Ferredoxin; [4Fe-4S] center (the enzyme contains three [4Fe-4S] clusters: FA, FB and FX)
Crystal structure: single crystals from a complex of photosystem I with ferredoxin are grown using PEG 400 and CaCl2 as precipitation agents. The crystals diffract X-rays to a resolution of 78 A. The space group iss determined to be orthorhombic with the unit cell dimensions a = 194 A, b = 208 A, and c = 354 A. The crystals contain photosystem I and ferredoxin in a 1:1 ratio. Electron paramagnetic resonance (EPR) measurements on these crystals are reported, where EPR signals of the three [4Fe-4S] clusters FA, FB, FX, and the [2Fe-2S] cluster of ferredoxin are detected

Takabe, T.; Iwasaki, Y.; Hibino, T.; Ando, T. Subunit composition of photosystem I complex that catalyzes light-dependent transfer of electrons from plastocyanin to ferredoxin (1991), J. Biochem., 110, 622-627.
Organisms: Cucumis sativus
Protein: PSAF (P42048) (photosystem I reaction center subunit III, plastocyanin-docking protein)
Natural substrates and products: reduced plastocyanin + oxidized ferredoxin + hv -> oxidized plastocyanin + reduced ferredoxin
Source tissue: cotyledon
Subunits: the PSI core complex prepared from cucumber cotyledons contains 80 chlorophylls per reaction center (P700) and eight polypeptides with apparent molecular masses of 65/63, 20,19.5,18.5,17.5,7.6, and 5.8 kDa. The amount of 18.5 kDa polypeptide in the PSI complex affects the activity. When this polypeptide is largely depleted, the complex is almost inactive. The inactivation is due to inhibition of electron transfer from plastocyanin to photooxidized P700. Chemical cross-linking and N-terminal amino acid sequencing experiments indicate that the 18.5-kDa polypeptide is the plastocyanin-docking protein and the psaF gene product
Names used: PSI core complex

Ruffle, S.V.; Mustafa, A.O.; Kitmitto, A.; Holzenburg, A.; Ford, R.C. The location of the mobile electron carrier ferredoxin in vascular plant photosystem I (2000), J. Biol. Chem., 275, 36250-36255.
Organisms: Spinacia oleracea
Cofactors: Ferredoxin (location of the ferredoxin-binding site in photosystem I, ferredoxin is bound on top of the stromal ridge principally interacting with the extrinsic subunits PsaC and PsaE)
Localisation: chloroplast stroma

Ruffle, S.V.; Mustafa, A.O.; Kitmitto, A.; Holzenburg, A.; Ford, R.C. The location of plastocyanin in vascular plant photosystem I (2002), J. Biol. Chem., 277, 25692-25696.
Organisms: Spinacia oleracea
Natural substrates and products: reduced plastocyanin + oxidized ferredoxin + hv -> oxidized plastocyanin + reduced ferredoxin
Substrates and products: reduced plastocyanin + oxidized ferredoxin + hv -> oxidized plastocyanin + reduced ferredoxin (characterization of the electron donor (plastocyanin) binding site. Plastocyanin binds in a small cavity on the lumenal surface of photosystem I, close to the center and with a slight bias toward the PsaL subunit of the complex)
Localisation: thylakoid membrane
Source tissue: leaf

Amunts, A.M.; Toporik, H.; Borovikova, A.; Nelson, N. Structure determination and improved model of plant photosystem I (2010), J. Biol. Chem., 285, 3478-3486.
Organisms: Pisum sativum
Cofactors: Chlorophyll (173 chlorophyll molecules in the structure of the entire PSI super-complex. Chl1303 is located in the gap region between the core complex and the light-harvesting complex (LHCI). The Chl1303 position is sufficient for excitation energy transfer from the Lhca14 dimer to the core through chlorophylls 1302 and 1305)
Localisation: thylakoid membrane
Crystal structure: 3.3 A crystal structure of the entire PSI super-complex, sitting drop variant of the vapor-diffusion technique at 4°C

Karrasch, S.; Typke, D.; Walz, T.; Miller, M.; Tsiotis, G.; Engel, A. Highly ordered two-dimensional crystals of photosystem I reaction center from Synechococcus sp.: functional and structural analyses (1996), J. Mol. Biol., 262, 336-348.
Organisms: Synechococcus sp.
Cofactors: iron-sulfur centre (electron transfer from the primary electron donor P700 to the FA/FB centers is demonstrated by flash-induced absorption change of the isolated reaction center complex, while electron paramagnetic resonance spectroscopy shows that the reaction center complex contains a full set of FeS clusters)
Subunits: the photosystem I reaction center complex is composed of the 83 kDa subunits A and B, and at least six other subunits with molecular mass below 20 kDa
Crystal structure: highly ordered two-dimensional crystals of photosystem I reaction center complex

Fotiadis, D.; Müller, D.J.; Tsiotis, G.; Hasler, L.; Tittmann, P.; Mini, T.; Jenö, P.; Gross, H.; Engel, A. Surface analysis of the photosystem I complex by electron and atomic force microscopy (1998), J. Mol. Biol., 283, 83-94.
Organisms: Synechococcus sp., Synechococcus sp. OD24
Crystal structure: isolation and reconstitution of the functional PSI complexes into 2D arrays. The solubilized and crystallized PSI has essentially the same protein composition, as shown by SDS/polyacrylamide gels [Synechococcus sp.]

Qin, X.; Wang, K.; Chen, X.; Qu, Y.; Li, L.; Kuang, T. Rapid purification of photosystem I chlorophyll-binding proteins by differential centrifugation and vertical rotor (2006), Photosynth. Res., 90, 195-204.
Organisms: Spinacia oleracea
Source tissue: leaf

Gulis, G.; Narasimhulu, K.V.; Fox, L.N.; Redding, K.E. Purification of His6-tagged photosystem I from Chlamydomonas reinhardtii (2008), Photosynth. Res., 96, 51-60.
Organisms: Chlamydomonas reinhardtii
Purification: rapid, high-yield purification of PS1

Kiley, P.; Zhao, X.; Vaughn, M.; Baldo, M.A.; Bruce, B.D.; Zhang, S. Self-assembling peptide detergents stabilize isolated photosystem I on a dry surface for an extended time (2005), PLoS Biol., 3, e230.
Organisms: Spinacia oleracea
Localisation: chloroplast
Source tissue: leaf
Stability: acetyl-VVVVVVD stabilizes the photosystem I complex to a lesser extent than acetyl-AAAAAAK; dodecyl-beta-D-maltoside partially stabilizes; in the presence of acetyl-AAAAAAK, the PS-I complex is stable in a dried form at room temperature for at least 3 weeks; octyl-beta-D-glucoside partially stabilizes
Names used: PS-I

Ge, B.; Yang, F.; Yu, D.; Liu, S.; Xu, H. Designer amphiphilic short peptides enhance thermal stability of isolated photosystem-I (2010), PLoS One, 5, e10233.
Organisms: Arthrospira platensis
Localisation: thylakoid membrane
Thermal stability: a group of short amphiphilic peptides improve the thermal stability of the multi-domain protein complex photosystem-I in aqueous solution. Ac-I5K2-CONH2 shows the best stabilizing effect by enhancing the melting temperature of PS-I from 48°C to 53°C at concentration of 0.65 mM and extending the half life of isolated PS-I significantly
Stability: a group of short amphiphilic peptides improve the thermal stability of the multi-domain protein complex photosystem-I in aqueous solution. Ac-I5K2-CONH2 shows the best stabilizing effect by enhancing the melting temperature of PS-I from 48°C to 53°C at concentration of 0.65 mM and extending the half life of isolated PS-I significantly
Names used: PS-I complex

Almog, O.; Shoham, G.; Michaeli, D.; Nechushtai, R. Monomeric and trimeric forms of photosystem I reaction center of Mastigocladus laminosus: crystallization and preliminary characterization (1991), Proc. Natl. Acad. Sci. USA, 88, 5312-5316.
Organisms: Mastigocladus laminosus
Subunits: the photosystem I reaction center is obtained in two forms, monomeric and trimeric

Farkas, D.; Franzen, L.G.; Hansson, Ö. Cloning, expression and purification of the luminal domain of spinach photosystem 1 subunit PsaF functional in binding to plastocyanin and with a disulfide bridge required for folding (2011), Protein Expr. Purif., 78, 156-166.
Organisms: Spinacia oleracea
Natural substrates and products: reduced plastocyanin + oxidized ferredoxin + hv -> oxidized plastocyanin + reduced ferredoxin
Substrates and products: reduced plastocyanin + oxidized ferredoxin + hv -> oxidized plastocyanin + reduced ferredoxin (the photosystem 1 subunit PsaF is involved in the docking of the electron-donor proteins plastocyanin and cytochrome c6, the recombinant protein binds to plastocyanin by a specific, native-like, electrostatic interaction)
Subunits: 21000-22000 Da, photosystem 1 subunit PsaF that is involved in the docking of the electron-donor proteins plastocyanin and cytochrome c6, SDS-PAGE
Cloning: cloning of the luminal domain of spinach photosystem 1 subunit PsaF, expressed in Escherichia coli BL21 (DE3) using a pET32 Xa/LIC thioredoxin fusion system
Purification: purification of the luminal domain of spinach photosystem 1 subunit PsaF
Names used: PsaF

Kuhlgert, S.; Drepper, F.; Fufezan, C.; Sommer, F.; Hippler, M. Residues PsaB Asp612 and PsaB Glu613 of photosystem I confer pH-dependent binding of plastocyanin and cytochrome c 6 (2012), Biochemistry, 51, 7297-7303.
Organisms: Chlamydomonas reinhardtii
Protein: psaB (P09144) (subunit PsaB)
Variants: D612H/E613H (mutation in subunit PsaB of photosystem I. Photosystem I harboring the has a high affinity toward binding of the electron donors and possesses an altered pH dependence of electron transfer with plastocyanin and cytochrome c6. The mutant strain exhibits a strong light sensitive growth phenotype, indicating that decelerated turnover between plastocyanin/cytochrome c6 and photosystem I with respect to electron transfer is deleterious to the cells)
Names used: photosystem I P700 chlorophyll a apoprotein A2; PsaB

Farkas, D.; Hansson, O. An NMR study elucidating the binding of Mg(II) and Mn(II) to spinach plastocyanin. Regulation of the binding of plastocyanin to subunit PsaF of photosystem I (2011), Biochim. Biophys. Acta, 1807, 1539-1548.
Organisms: Spinacia oleracea
Substrates and products: reduced plastocyanin + oxidized ferredoxin + hv -> oxidized plastocyanin + reduced ferredoxin (variations in the luminal Mg(II) concentration may modulate the binding between plastocyanin and photosystem I subunit PsaF during the light-dark transitions, being stronger in the illuminated state)
Metals and ions: Mg2+ (variations in the luminal Mg(II) concentration may modulate the binding between plastocyanin and photosystem I subunit PsaF during the light-dark transitions, being stronger in the illuminated state. The Mg(II) ion probably is bound close to Glu43 in the lower acidic patch, and most likely in the form of a hexaquo complex embedded within the hydration shell of plastocanin, suggesting a specific binding site for Mg(II) that may regulate the binding of plastocyanin to photosystem 1 in vivo)

Xu, W.; Wang, Y.; Taylor, E.; Laujac, A.; Gao, L.; Savikhin, S.; Chitnis, P. Mutational analysis of photosystem I of Synechocystis sp. PCC 6803: The role of four conserved aromatic residues in the j-helix of PsaB (2011), PLoS ONE, 6, e24625.
Organisms: Synechocystis sp.
Variants: F647C (mutant strain cannot grow under photoautotrophic conditions because of low photosystem I activity, possibly due to low levels of proteins); F649C/G650I (mutant strain cannot grow under photoautotrophic conditions because of low photosystem I activity, possibly due to low levels of proteins); H651C/L652M (mutant strain cannot grow under photoautotrophic conditions because of low photosystem I activity, possibly due to low levels of proteins); molecular analysis of spontaneous revertants from the mutants H651C/L652M, F649C/G650I and F647C suggests that an aromatic residue at F647 and a small residue at G650 may be necessary for maintaining the structural integrity of photosystem I; S641C/V642I (mutation in subunit PsaB. Mutant strain grows photoautotrophically and shows no obvious reduction in the photosystem I activity. Kinetics of P700 re-reduction by plastocyanin remains unaltered); W643C/A644I (mutation in subunit PsaB. Mutant strain grows photoautotrophically and shows no obvious reduction in the photosystem I activity. Kinetics of P700 re-reduction by plastocyanin remains unaltered); W645C (mutation in subunit PsaB. Mutant strain grows photoautotrophically and shows no obvious reduction in the photosystem I activity. Kinetics of P700 re-reduction by plastocyanin remains unaltered)

Kozuleva, M.; Vetoshkina, D.; Petrova, A.; Borisova-Mubarakshina, M.; Ivanov, B. The study of oxygen reduction in photosystem I of higher plants using electron donors for this photosystem in intact thylakoids (2015), Biochemistry (Moscow), 9, 246-251 .
Organisms: Pisum sativum
Protein: var. Bogatyr
Substrates and products: oxygen uptake in the light is analyzed in suspensions of isolated pea thylakoids upon inhibition of electron transport from photosystem II (PS II) by diuron and delivery of electrons to photosystem I (PS I) by means of artificial donors in the presence of ascorbate, O2 reduction in PS I. 2,6-dichlorophenolindophenol (DCPIP) cannot be used as the donor for photosystem I. N,N,N',N'-tetramethyl-p-phenylene diamine (TMPD), applied as a donor, does not affect immediately the reaction of the O2 reduction, since an increase in its concentration does not lead to an increase in the oxygen uptake rate in the light. In the experiments with TMPD, an increase in light intensity leads to an increase in the oxygen uptake rate, and this fact was interpreted as a consequence of the increase in the apparent rate constant of the reaction of the O2 reduction by the components of the acceptor side of photosystem I. TMPD redox transformation consists of only one step, while the DCPIP transformation includes two steps. Ascorbate is capable of donating electrons to the primary pair of PS I cofactors, P700+. Addition of either DCPIP or TMPD at concentration of 0.05 mM to the suspension containing both DCMU and ascorbate results in the twofold increase in the rate of the O2 consumption. O2 reduction by PS I uses ascorbate alone or in combination with lipophilic compounds as immediate donor of electrons
Inhibitors (-): 3-(3,4-dichlorophenyl)-1,1-dimethylurea (DCMU)
Localisation: chloroplast; thylakoid
pH optimum: 7.6 (assay at)
Names used: PS I

Bernal-Bayard, P.; Pallara, C.; Carmen Castell, M.; Molina-Heredia, F.; Fernandez-Recio, J.; Hervas, M.; Navarro, J. Interaction of photosystem I from Phaeodactylum tricornutum with plastocyanins as compared with its native cytochrome c6 reunion with a lost donor (2015), Biochim. Biophys. Acta, 1847, 1549-1559 .
Organisms: Phaeodactylum tricornutum
Natural substrates and products: reduced cytochrome c6 + oxidized ferredoxin + hv -> oxidized cytochrome c6 + reduced ferredoxin
Substrates and products: in the Phaeodactylum tricornutum alga, as inmost diatoms, cytochrome c6 is the only electron donor to photosystem I, and thus they lack plastocyanin as an alternative electron carrier. Analysis of electron transfer to Phaeodactylum photosystem I from several plastocyanins from cyanobacteria, green algae and plants, as compared with its own cytochrome c6, overview. Diatom photosystem I is able to effectively react with eukaryotic acidic plastocyanins, although with less efficiency than with Phaeodactylum cytochrome c6. This efficiency increases in some green alga plastocyanin mutants mimicking the electrostatics of the interaction site on the diatom cytochrome. In addition, the structure of the transient electron transfer complex between cytochrome c6 and photosystem I from Phaeodactylum is analyzed by computational docking and compared to that of green lineage and mixed systems. The Phaeodactylum system shows a lower efficiency than the green systems, both in the formation of the properly arranged [cytochrome c6-photosystem I] complex and in the electron transfer itself. Structural modeling, overview; reduced plastocyanin + oxidized ferredoxin + hv -> oxidized plastocyanin + reduced ferredoxin (plastocyanins from Nostoc sp. PCC 7119, Monoraphidium braunii, Arabidopsis thaliana, Spinacia oleracea, and wild-type and mutant (E85K, Q88R, E85K/Q88R, E85V, and V93K) plastocyanins from Chlamydomonas reinhardtii, docking simulations and modeling)
KM: kinetic analysis of cytochrome c6 and different plastocyanins as electron donor cofactors, detailed overview
Function: cytochrome c6 in the Phaeodactylum tricornutum alga, as inmost diatoms, is the only electron donor to photosystem I, and thus they lack plastocyanin as an alternative electron carrier
pH optimum: 7.5 (assay at)

Strand, D.; Fisher, N.; Davis, G.; Kramer, D. Redox regulation of the antimycin A sensitive pathway of cyclic electron flow around photosystem I in higher plant thylakoids (2016), Biochim. Biophys. Acta, 1857, 1-6 .
Organisms: Spinacia oleracea
Protein: PSBY (P80470), psaB (P06512), psaC (P10098) (psaA, psaB, and psaC)
Natural substrates and products: reduced plastocyanin + oxidized ferredoxin + hv -> oxidized plastocyanin + reduced ferredoxin
Substrates and products: thylakoids freshly isolated from spinach are assayed for their ability to generate a light driven proton gradient. While high rates of cyclic electron flow are observed in vivo, isolated thylakoids show only very slow rates, suggesting that the activity of a key complex is lost or downregulated upon isolation. Isolation of thylakoids in the complete absence of DTTRED leads to loss of CEF activity that is only partially restored by subsequent addition of 2 mM DTTRED, redox titration of CEF activity, overview
Cofactors: Ferredoxin
Activators (+): isolation of thylakoids while in the continuous presence of reduced thiol reductant dithiothreitol (DTT), but not oxidized DTT, maintains high cyclic electron flow of photosystem I activity through an antimycin A-sensitive ferredoxin:quinone reductase (FQR). FQR mediated cyclic electron flow is highly sensitive to thylakoid isolation conditions, overview; reduced DTT (does not reduce the plastoquinone pool directly, but is dependent on ferredoxin, consistent with the involvement of a ferredoxin-dependent reaction, most likely the ferredoxin:quinone reductase (FQR))
Function: physiological function (the chloroplast must regulate supply of reducing equivalents and ATP to meet rapid changes in downstream metabolic demands. Cyclic electron flow around photosystem I (CEF) is proposed to balance the ATP/NADPH budget by using reducing equivalents to drive plastoquinone reduction, leading to the generation of proton motive force and subsequent ATP synthesis. Photosynthetic energy is stored by linear electron flow (LEF), which involves electron transfer through both photosystem II (PS II) and photosystem I (PS I). Multiple alternative electron pathways are identified or proposed including the water-water cycle, themalate shunt, the plastid terminal oxidase, and cyclic electron flow around photosystem I (CEF). Cyclic electron flow can alleviate an ATP deficit by passing electrons fromthe acceptor side of PS I back to PQ, driving the translocation of protons into the lumen without net reduction of NADP+. High rates of CEF are readily measured in vivo)
Localisation: chloroplast; thylakoid
Source tissue: leaf
pH optimum: 7.6 (assay at)
Names used: PS I; PSI

Semchonok, D.; Li, M.; Bruce, B.; Oostergetel, G.; Boekema, E. Cryo-EM structure of a tetrameric cyanobacterial photosystem I complex reveals novel subunit interactions (2016), Biochim. Biophys. Acta, 1857, 1619-1626 .
Organisms: Chroococcidiopsis sp. TS-821
Protein: psaL (V5JYE0)
Subunits: heterotetramer two-dimensional maps obtained by single particle electron microscopy clearly show that the tetramer lacks four-fold symmetry and is actually composed of a dimer of dimers with C2 symmetry, cryo-electron microscopy is used for 3D reconstruction of the PSI tetramer complex and a 3D model at 11.5 A resolution is obtained. A 2D map within the membrane plane of about 6.1 A is used for modeling, structure model comparison with the PSI structure of Thermosynechococcus elongatus at 2.5 A, PDB ID 1JB0, overview. The PsaL subunit of strain TS-821 is modeled using PsaL subunit of Pisum sativum as a template, PDB ID 4Y28L. The modeled PsaL subunit of TS-821 is used to substitute the existing PsaL subunit in crystal structure of Thermosynechococcus elongatus and most of the subunits from the crystal structure of Thermosynechococcus elongatus are fitted separately into the 3D volumemap of TS-821. Comparison of trimeric interface of Thermosynechococcus elongatus with interface type 1 of TS-821; More amino acid sequence comparisons
Names used: PSI

Badshah, S.; Sun, J.; Mula, S.; Gorka, M.; Baker, P.; Luthra, R.; Lin, S.; van der Est, A.; Golbeck, J.; Redding, K. Mutations in algal and cyanobacterial photosystem I that independently affect the yield of initial charge separation in the two electron transfer cofactor branches (2018), Biochim. Biophys. Acta, 1859, 42-55 .
Organisms: Chlamydomonas reinhardtii, Synechocystis sp. PCC 6803
Protein: psaA (P12154), psaB (P09144), psaC (Q00914) (psaA, psaB, and psaC) [Chlamydomonas reinhardtii]; psaA (P29254), psaB (P29255), psaC (P32422) (psaA, psaB, and psaC) [Synechocystis sp. PCC 6803]
Natural substrates and products: reduced plastocyanin + oxidized ferredoxin + hv -> oxidized plastocyanin + reduced ferredoxin [Synechocystis sp. PCC 6803, Chlamydomonas reinhardtii]
Substrates and products: photo-oxidation of P700 causes a broad increase in absorption in the near-infrared region due to presence of a chlorophyll cation radical (P700+) [Synechocystis sp. PCC 6803, Chlamydomonas reinhardtii]
Cofactors: the electron-transfer cofactors are arranged in two nearly symmetric branches extending across the membrane from P700, which is a dimer of Chl a and a C-13 epimer of Chl a. Each branch contains an additional pair of Chl a molecules (ec2A/ec3A or ec2B/ec3B) and a phylloquinone (PhQA or PhQB), overview [Synechocystis sp. PCC 6803, Chlamydomonas reinhardtii]; phylloquinone [Synechocystis sp. PCC 6803, Chlamydomonas reinhardtii]
Function: malfunction (the PsaA-N604L mutation (near ec2B) results in a 50% reduction in the amount of electron transfer in the cofactor B-branch, while the PsaB-N591L mutation (near ec2A) results in a 70% reduction in the amount of electron transfer in the cofactor A-branch. The PsaB-N591L mutation had a significant effect upon trapping, while the PsaA-N604L mutation does not have a significant effect upon trapping) [Synechocystis sp. PCC 6803, Chlamydomonas reinhardtii]; in photosystem I, light-induced electron transfer can occur in either of two symmetry-related branches of cofactors, each of which is composed of a pair of chlorophylls (ec2A/ec3A or ec2B/ec3B) and a phylloquinone (PhQA or PhQB). The axial ligand to the central Mg2+ of the ec2A and ec2B chlorophylls is a water molecule that is also H-bonded to a nearby Asn residue, an important interaction for charge separation by converting each of the Asn residues to a Leu in the cyanobacterium Synechocystis sp. PCC6803. Each branch of the reaction center appears to operate independently of the other in carrying out light-induced charge separation [Synechocystis sp. PCC 6803]; in photosystem I, light-induced electron transfer can occur in either of two symmetry-related branches of cofactors, each of which is composed of a pair of chlorophylls (ec2A/ec3A or ec2B/ec3B) and a phylloquinone (PhQA or PhQB). The axial ligand to the central Mg2+ of the ec2A and ec2B chlorophylls is a water molecule that is also H-bonded to a nearby Asn residue, an important interaction for charge separation by converting each of the Asn residues to a Leu in the green alga, Chlamydomonas reinhardtii. Each branch of the reaction center appears to operate independently of the other in carrying out light-induced charge separation [Chlamydomonas reinhardtii]; physiological function (photosystem I (PSI) is a large pigment-protein complex that functions as a light-driven oxidoreductase, catalyzing an otherwise uphill electron transfer from cytochrome c or plastocyanin to ferredoxin or flavodoxin) [Synechocystis sp. PCC 6803, Chlamydomonas reinhardtii]
Localisation: thylakoid [Synechocystis sp. PCC 6803, Chlamydomonas reinhardtii]
Variants: N591L (site-directed mutagenesis of psaB, the mutant shows structural differences and altered activity compared to the wild-type enzyme, detailed overview) [Synechocystis sp. PCC 6803, Chlamydomonas reinhardtii]; N604L (site-directed mutagenesis of psaA, the mutant shows structural differences and altered activity compared to the wild-type enzyme, detailed overview) [Synechocystis sp. PCC 6803, Chlamydomonas reinhardtii]
Subunits: trimer (cyanobacterial PSI is usually trimeric) [Synechocystis sp. PCC 6803, Chlamydomonas reinhardtii]
pH optimum: 7.5 (assay at) [Synechocystis sp. PCC 6803, Chlamydomonas reinhardtii]
Temperature optimum: 22 °C (assay at room temperature) [Synechocystis sp. PCC 6803, Chlamydomonas reinhardtii]
Purification: recombinant His6-tagged enzyme from thylakoid membranes by nickel affinity chromatography and ultrafiltration [Chlamydomonas reinhardtii]
Names used: PSI [Synechocystis sp. PCC 6803, Chlamydomonas reinhardtii]